Causal activity model. Organism: Saccharomyces cerevisiae S288C.

Other statements:
- MDM20 (part of NatB complex) [PMID 12783868]

Gene products: MDM20

Model: enabled by MDM20 Scer